Schematic regulation mechanism of the ETV6-miR-429-CRKL regulatory circuitry in HCC
A novel ETV6-miR-429-CRKL regulatory circuitry contributes to aggressiveness of hepatocellular carcinoma. Chunmei Guo, et al. J Exp Clin Cancer Res. 2020;39:70. PMC7178969, F10

The schematic regulation mechanism of the ETV6-miR-429-CRKL regulatory circuitry in HCC. ETV6 directly binds to the promoter region of miR-429 to positively regulate the expression of CRKL by selectively targeting CRKL-3′-UTR; ETV6 upregulates CRKL expression by directly binding to CRKL; which in turn CRKL upregulation promotes ETV6 expression; CRKL overexpression potentially promotes hepatocarcinoma malignancy via activating the ERK pathway

Automatic matches of the figure's words to Homo sapiens gene names (unchecked): MIR429, CRKL, ZHX2, ARAF, BRAF, RAF1, ETS1, ETS2, MAP2K7, MAP2K1, MAP2K2, ETV6, EPHB2, MAPK1, MAPK3
